Organism: Mus musculus
Source: CORUM
Cell line: COS cells
Purification: anti tag coimmunoprecipitation
Reference: PMID 10888872

Subunits (3):
- Hdac2 (histone deacetylase 2): Histone deacetylase 2
- Dnmt1 (DNA methyltransferase 1): DNA
- Dmap1 (DNA methyltransferase 1-associated protein 1): DNA methyltransferase 1-associated protein 1

Complex: DNMT1-HDAC2-DMAP1 complex
Functions: DNA methylation; negative regulation of transcription, DNA-templated; RNA biosynthetic process; nucleus
